Reaction: thromboxane A2 (MNXM1445) [side 1] = thromboxane A2 (MNXM1445) [side 2]
Mass and charge balanced. Transport between compartments.

The same reaction in each source database:
- BiGG: Thromboxane A2 [model boundary] = Thromboxane A2 [extracellular]
- BiGG: Thromboxane A2 [cytosol] = Thromboxane A2 [extracellular]
- BiGG: Thromboxane A2 [endoplasmic reticulum] = Thromboxane A2 [cytosol]
- VMH: thromboxane A2(1-) [extracellular] => thromboxane A2(1-) [cytosol]
- VMH: thromboxane A2(1-) [cytosol] => thromboxane A2(1-) [endoplasmic reticulum]

Names: Thromboxane A2 exchange; Thromboxane A2 transport; Thromboxane A2 intracellular transport

Source identifiers: BiGG EX_txa2_e, BiGG TXA2te, BiGG TXA2tr, VMH TXA2te, VMH TXA2tr
MetaNetX MNXR104980
